Ribonucleoside-diphosphate reductase large subunit (gene RRM1, UniProt P23921, HMDBP00108, locus 11p15.5); also called Ribonucleoside-diphosphate reductase subunit M1, Ribonucleotide reductase large subunit

Organism: Homo sapiens
Type: enzyme
EC: 1.17.4.1
Location: Cytoplasm
General function: Involved in oxidation reduction
Specific function: Provides the precursors necessary for DNA synthesis. Catalyzes the biosynthesis of deoxyribonucleotides from the corresponding ribonucleotides.
Domains: ATP-cone (PF03477), Ribonuc_red_lgC (PF02867), Ribonuc_red_lgN (PF00317)

Reactions:
2'-deoxyribonucleoside diphosphate + thioredoxin disulfide + Water = ribonucleoside diphosphate + thioredoxin (experimental data)
dADP+Thioredoxin disulfide + Water = Thioredoxin + ADP (experimental data; R02017)
dGDP+Thioredoxin disulfide + Water = Guanosine diphosphate + Thioredoxin (experimental data; R02019)
dCDP+Thioredoxin disulfide + Water = Thioredoxin + CDP (experimental data; R02024)
2'-Deoxyribonucleoside diphosphate + Tryparedoxin disulfide + Water = Ribonucleoside diphosphate + Tryparedoxin (experimental data; R08363)
2'-Deoxyribonucleoside diphosphate + Trypanothione disulfide + Water = Ribonucleoside diphosphate + Trypanothione (experimental data; R08364)

Pathways:
Adenine phosphoribosyltransferase deficiency (APRT) (SMP00535); Adenosine Deaminase Deficiency (SMP00144); Adenylosuccinate Lyase Deficiency (SMP00167); AICA-Ribosiduria (SMP00168); Azathioprine Action Pathway (SMP00427); DNA replication (map03030); Gemcitabine Action Pathway (SMP00446); Gemcitabine Metabolism Pathway (SMP00603); Glutathione metabolism (map00480); Gout or Kelley-Seegmiller Syndrome (SMP00365); Lesch-Nyhan Syndrome (LNS) (SMP00364); Mercaptopurine Action Pathway (SMP00428); Mitochondrial DNA depletion syndrome (SMP00536); Molybdenum Cofactor Deficiency (SMP00203); Myoadenylate deaminase deficiency (SMP00537); Purine metabolism (map00230); Purine metabolism (map00230); Purine Nucleoside Phosphorylase Deficiency (SMP00210); Pyrimidine metabolism (map00240); Thioguanine Action Pathway (SMP00430); Xanthine Dehydrogenase Deficiency (Xanthinuria) (SMP00220); Xanthinuria type I (SMP00512); Xanthinuria type II (SMP00513)

Associated metabolites:
Uridine 5'-diphosphate; Adenosine triphosphate; Fe2+; Guanosine diphosphate; dCDP; ADP; dADP; CDP; Water; Cladribine (PMID 19715446, 17852710, 19576186, 16316309, 9923554); Gemcitabine (PMID 16708051, 16807441, 16966686, 17065054, 17131328, 17636467); Clofarabine (PMID 17139284, 17016423, 20631817, 15230627, 18780321, 18728851, 17852710, 19519505, 19576186); Hydroxyurea (PMID 15075397, 14583450, 20462199, 20005847); Fludarabine (PMID 17139284, 17016423, 19519505, 19325518); dGDP; Trypanothione disulfide; Trypanothione

Gene Ontology:
Biological process: DNA replication; protein heterotetramerization; nucleobase-containing small molecule interconversion; deoxyribonucleotide biosynthetic process
Cellular component: cytosol; nucleoplasm; ribonucleoside-diphosphate reductase complex
Component: macromolecular complex; protein complex; ribonucleoside-diphosphate reductase complex
Function: binding; catalytic activity; nucleoside binding; purine nucleoside binding; adenyl nucleotide binding; adenyl ribonucleotide binding; atp binding; protein binding; oxidoreductase activity; oxidoreductase activity, acting on ch or ch2 groups; oxidoreductase activity, acting on ch or ch2 groups, disulfide as acceptor; ribonucleoside-diphosphate reductase activity
Molecular function: ATP binding; ribonucleoside-diphosphate reductase activity, thioredoxin disulfide as acceptor
Process: metabolic process; oxidation reduction; macromolecule metabolic process; cellular macromolecule metabolic process; dna metabolic process; dna replication

References:
PMID 15489334, PMID 19608861, PMID 1840662, PMID 1627826, PMID 9933563, PMID 8188248, PMID 1867633, PMID 12615712, PMID 16376858